MIR193B (microRNA 193b)
Signalling relations curated in SPIKE. Organism: Homo sapiens.

- Downstream: MIR193B inhibits (-) PLAU. Luciferase activity assay [Li 2009, PMID 19701247]
- Downstream: MIR193B inhibits (-) ESR1. Luciferase activity assay [Leivonen 2009, PMID 19684618]